EC 4.2.3.71: (E,E)-germacrene B synthase (BRENDA)
Reaction: (2E,6E)-farnesyl diphosphate = (E,E)-germacrene B + diphosphate
Class: Lyases > Carbon-oxygen lyases > Acting on phosphates
Synonyms: GDS, SSTLH1
KEGG pathways: Sesquiterpenoid and triterpenoid biosynthesis
MetaCyc pathways: germacrene biosynthesis

Protein:
- ag4 (O64404); Abies grandis [Little 2002]
- Q0VHD6; Zingiber officinale [Picaud 2006]
- SSTLH1 (Q9FQ27); Solanum habrochaites [van Der Hoeven 2000]

Substrates and products:
- no substrate: geranyl diphosphate; Zingiber officinale [Picaud 2006]
- (2E,6E)-farnesyl diphosphate -> (+)-germacrene B + diphosphate (product: products are 50.2% (+)-germacrene D, 17.1% germacrene B, plus a number of minor products); Zingiber officinale [Picaud 2006]
- (2E,6E)-farnesyl diphosphate -> (E,E)-germacrene B + diphosphate; Solanum habrochaites [van Der Hoeven 2000]
- (2E,6E)-farnesyl diphosphate -> germacrene B + diphosphate (product: main products are 12.3% delta-selinene, 17.2% germacrene A, 14.2% germacrene C, 33.2% germacrene B); Abies grandis [Little 2002]
- (2E,6E)-farnesyl diphosphate -> germacrene B + diphosphate (product: products are 50.2% (+)-germacrene D, 17.1% germacrene B, plus a number of minor products); Zingiber officinale [Picaud 2006]

Metals and ions:
- divalent cation absolutely required, inactive with Cu2+ or Zn2+; Zingiber officinale [Picaud 2006]
- Co2+ (1 mM, 33% of the activity with Mg2+); Zingiber officinale [Picaud 2006]
- Mg2+ (maximum activity at 0.1 mM); Zingiber officinale [Picaud 2006]
- Mn2+ (0.1 mM, 24% of the activity with Mg2+); Zingiber officinale [Picaud 2006]
- Ni2+ (0.5 mM, 6% of the activity with Mg2+); Zingiber officinale [Picaud 2006]

Variants:
- truncation at residue R11 results in main products 8.7% delta-selinene, 17.7% germacrene A, 21.8% germacrene C, 32.4% germacrene B. Truncation at residue H16 results in main products 1.8% delta-selinene, 17.0% germacrene A, 27.6% germacrene C, 19.7% germacrene B, 18.0% gamma-humulene. Truncation at residue W21 results in main products 23.4% beta-bisabolene, 24.4% germacrene A, 15.2% germacrene C, 4.7% germacrene B, 26.4% gamma-humulene; Abies grandis [Little 2002]
- D331A (mutation results in main products 24.6% delta-amorphene, 12.9 beta-bisabolene, 22.0% germacrene A); Abies grandis [Little 2002]
- D331E (mutation results in main products 16.6% beta-bisabolene, 29.3% germacrene A, 9.3% alpha-bisabolene); Abies grandis [Little 2002]
- D475A (mutation results in main products 16.6% beta-bisabolene, 29.1% germacrene A, 8.8% alpha-bisabolene); Abies grandis [Little 2002]
- D475E (mutation results in main products 13.4% siberene, 27.4% amorphene, 9.1% beta-bisabolene, 10.9% germacrene A); Abies grandis [Little 2002]
- D475N (mutation results in main products 16.8% siberene, 34.7% amorphene, 8.2% beta-bisabolene, 6.8% germacrene A); Abies grandis [Little 2002]
- D566N (mutation results in main products 20.6% beta-bisabolene, 29.1% germacrene A, 8.4% alpha-bisabolene); Abies grandis [Little 2002]
- H16A (mutation results in main products 2.0% delta-selinene, 19.5% germacrene A, 33.7% germacrene C, 21.9% germacrene B); Abies grandis [Little 2002]
- H17A (mutation results in main products 1.5% delta-selinene, 19.8% germacrene A, 34.0% germacrene C, 21.8% germacrene B); Abies grandis [Little 2002]
- R11A (mutation results in main products 2.5% delta-selinene, 18.2% germacrene A, 33.2% germacrene C, 26.5% germacrene B); Abies grandis [Little 2002]
- R12A (mutation results in main products 3.4% delta-selinene, 17.7% germacrene A, 35.8% germacrene C, 28.1% germacrene B); Abies grandis [Little 2002]
- Y552F (mutation results in main products 9.1% dleta-selinene, 17.0% germacrene A, 22.9% germacrene C, 33.4% germacrene B); Abies grandis [Little 2002]

Subunits:
- x * 63800, calculated, x * 60000, SDS-PAGE; Zingiber officinale [Picaud 2006]

Molecular weight:
- 60000 Da (x * 63800, calculated, x * 60000, SDS-PAGE); Zingiber officinale [Picaud 2006]
- 63800 Da (x * 63800, calculated, x * 60000, SDS-PAGE); Zingiber officinale [Picaud 2006]

pH optimum:
- 7.5; Zingiber officinale [Picaud 2006]

pH range:
- 6.5-9 (almost completely inactive below and above); Zingiber officinale [Picaud 2006]

pI:
- 5.6 (calculated); Zingiber officinale [Picaud 2006]

Cloning:
- expression in Escherichia coli; Zingiber officinale, Abies grandis [Picaud 2006, Little 2002]

Purification:
- partial; Abies grandis [Little 2002]
- recombinant protein; Zingiber officinale [Picaud 2006]

Names used:
- GDS; Zingiber officinale [Picaud 2006]
- SSTLH1; Solanum habrochaites [van Der Hoeven 2000]

Organism:
- no activity in; Curcuma zedoaria [Hattan 2018]

References:
[Picaud 2006] Picaud, S.; Olsson, M.E.; Brodelius, M.; Brodelius, P.E. Cloning, expression, purification and characterization of recombinant (+)-germacrene D synthase from Zingiber officinale (2006), Arch. Biochem. Biophys., 452, 17-28.
[van Der Hoeven 2000] van Der Hoeven, R.S.; Monforte, A.J.; Breeden, D.; Tanksley, S.D.; Steffens, J.C. Genetic control and evolution of sesquiterpene biosynthesis in Lycopersicon esculentum and L. hirsutum (2000), Plant Cell, 12, 2283-2294.
[Little 2002] Little, D.B.; Croteau, R.B. Alteration of product formation by directed mutagenesis and truncation of the multiple-product sesquiterpene synthases delta-selinene synthase and gamma-humulene synthase (2002), Arch. Biochem. Biophys., 402, 120-135.
[Hattan 2018] Hattan, J.I.; Shindo, K.; Sasaki, T.; Misawa, N. Isolation and functional characterization of new terpene synthase genes from traditional edible plants (2018), J. Oleo Sci., 67, 1235-1246 .